A biochemical reaction

[Equation]
p-Coumaroyl-CoA + (R)-3-(4-Hydroxyphenyl)lactate <=> 4-Coumarate + (R)-3-(4-Hydroxyphenyl)lactoyl-CoA

[Compounds]
p-Coumaroyl-CoA (C00223, C30H42N7O18P3S)
4-Coumarate (C00811, C9H8O3)
(R)-3-(4-Hydroxyphenyl)lactate (C03964, C9H10O4)
(R)-3-(4-Hydroxyphenyl)lactoyl-CoA (C22205, C30H44N7O19P3S)

[Substrate-product pairs]
p-Coumaroyl-CoA / 4-Coumarate (RC00131)
(R)-3-(4-Hydroxyphenyl)lactate / (R)-3-(4-Hydroxyphenyl)lactoyl-CoA (RC00137)

This reaction is (E)-4-coumaroyl-CoA:(R)-3-(4-hydroxyphenyl)lactate CoA-transferase.
KEGG reaction R12492

[Enzymes]
3-(aryl)acryloyl-CoA:(R)-3-(aryl)lactate CoA-transferase (EC 2.8.3.17)
